MNXR172372: pteridine reductase

Reaction: inactivated Pteridine reductase (MNXM1099854) = oNADP (MNXM1099855) + Pteridine reductase (MNXM1099856)
Not balanced or not checked.
EC numbers: 1.5.1.33 (pteridine reductase)

The same reaction in each source database:
- SABIO-RK 14515: oNADP+ + Pteridine reductase = inactivated Pteridine reductase
